Potential role for AstC-R2 in nociceptor-bacterial-immune interactions in Drosophila
Allatostatin C modulates nociception and immunity in Drosophila. Nathaniel D. Bachtel, et al. Sci Rep. 2018;8:7501. PMC5951828, F6

Potential role for AstC-R2 in nociceptor-bacterial-immune interactions in Drosophila. Upon bacterial infection by a Gram-negative pathogen, the IMD pathway is activated by DAP-type peptidoglycan, NF- κB is activated and translocates to the nucleus, and transcription of effector antimicrobial peptide-encoding genes related to this pathway (CecA1) occurs. Simultaneously, TRPA1 channels open by direct interaction with bacterial LPS or N-formyl peptides leading to nociceptive neuron firing and the subsequent release of Allatostatin C. In turn, Allatostatin C inhibits the IMD pathway as well as heat driven nociception through binding to AstC-R2 on the fat-body cells and nociceptors respectively, thus completing a negative regulatory circuit controlling IMD activation. Figure was modified from images from Servier Medical Art, licensed under a Creative Common Attribution 3.0 Generic License. http://smart.servier.com/.

Possible Drosophila melanogaster genes, matched automatically to the figure's text: AstC-R2, TrpA1, CecA1, imd, PGRP-LC
Possible Homo sapiens genes, matched automatically to the figure's text: TRPA1, CA1, CCA1
